Equation: (S)-2,3-epoxysqualene = parkeol
Left side:
- (S)-2,3-epoxysqualene: CHEBI:15441; formula C30H50O, charge 0; SMILES CC(C)=CCC/C(C)=C/CC/C(C)=C/CC/C=C(\C)CC/C=C(\C)CC[C@@H]1OC1(C)C
Right side:
- parkeol: CHEBI:63460; formula C30H50O, charge 0; SMILES CC(C)=CCC[C@@H](C)[C@H]1CC[C@@]2(C)[C@@H]3CC[C@H]4C(C)(C)[C@@H](O)CC[C@]4(C)C3=CC[C@]12C
Reaction SMILES (left to right): CC(C)=CCC/C(C)=C/CC/C(C)=C/CC/C=C(\C)CC/C=C(\C)CC[C@@H]1OC1(C)C>>[H][C@@]12CC[C@]3([H])C(=CC[C@@]4(C)[C@@]3(C)CC[C@]4([H])[C@H](C)CCC=C(C)C)[C@@]1(C)CC[C@H](O)C2(C)C
Status: approved, chemically balanced.

Enzymes curated in Swiss-Prot (1 proteins, 1 organisms):
- Oryza sativa subsp. japonica (Rice): Os11g0189600 (H2KWF1; experimental; PMID:21526825)

Literature: PMID:21526825

Enzyme classification: EC 5.4.99.47, parkeol synthase
Cross-references: KEGG R09907; MetaCyc RXN-12842
Rhea entry RHEA:31851.
